Reaction class: N1a-N1b:*-C5a:C2b-C2b
KEGG reaction class RC02737 (atom-type changes at the reaction centre, the different atoms and the matched atoms)

Substrate-product pairs:
* (Z)-3-Ureidoacrylate peracid / (Z)-3-Peroxyaminoacrylate
* (Z)-2-Methylureidoacrylate peracid / (Z)-2-Methylperoxyaminoacrylate
* Aminoacrylate / Ureidoacrylate
* Methylaminoacrylate / Methylureidoacrylate

Reactions:
* (Z)-3-Ureidoacrylate peracid + H2O <=> (Z)-3-Peroxyaminoacrylate + Carbamate (R09947)
* (Z)-3-Ureidoacrylate peracid + H2O <=> (Z)-3-Peroxyaminoacrylate + CO2 + Ammonia (R09948)
* (Z)-2-Methylureidoacrylate peracid + H2O <=> (Z)-2-Methylperoxyaminoacrylate + Carbamate (R09949)
* (Z)-2-Methylureidoacrylate peracid + H2O <=> (Z)-2-Methylperoxyaminoacrylate + CO2 + Ammonia (R09950)
* Ureidoacrylate + H2O <=> Aminoacrylate + Carbamate (R09980)
* Methylureidoacrylate + H2O <=> Methylaminoacrylate + CO2 + Ammonia (R12623)
* Methylureidoacrylate + H2O <=> Methylaminoacrylate + Carbamate (R12624)
* Ureidoacrylate + H2O <=> Aminoacrylate + CO2 + Ammonia (R12625)

Pathways:
* Pyrimidine metabolism (rn00240)
* Metabolic pathways (rn01100)

Orthologs:
* ureidoacrylate peracid hydrolase [EC:3.5.1.110] (K09020)
